Protein: CD33 (CD33 molecule)
Organism: Homo sapiens
Source: PhosphoSitePlus regulatory sites
Protein type: Cell adhesion; Membrane protein, integral
UniProt: P20138

Modified sites with a known effect (2):
- Y340 phosphorylation: EMDEELHyASLNFHG | function: molecular association, regulation | protein binding: SHP-2 (induced); SHP-1 (induced) | note: While tyrosine phosphorylation of CD33 was shown to induce its interaction in cells with SHP-1 and SHP-2, the specific contribution of Y340 phosphorylation to these interactions was based on in vitro binding experiments. | PMID 10206955; 10887109
- Y358 phosphorylation: SKDTSTEySEVRTQ_ | function: molecular association, regulation | protein binding: SHP-2 (induced) | note: While tyrosine phosphorylation of CD33 was shown to induce its interaction in cells with SHP-1 and SHP-2, the specific contribution of Y358 phosphorylation to CD33 interaction with SHP-2 was based on in vitro binding experiments. | PMID 10887109
